LPS lipid A biosynthesis in Listeria innocua serovar 6a (strain ATCC BAA-680 / CLIP 11262)

Class: Bacterial outer membrane biogenesis

Member: Bifunctional protein GlmU, gene glmU (lin0237), UniProt Q92F69, EC 2.7.7.23, 2.3.1.157
  alpha-D-glucosamine 1-phosphate + acetyl-CoA = N-acetyl-alpha-D-glucosamine 1-phosphate + CoA + H(+) [RHEA:13725]
  N-acetyl-alpha-D-glucosamine 1-phosphate + UTP + H(+) = UDP-N-acetyl-alpha-D-glucosamine + diphosphate [RHEA:13509]
  Cofactors: Mg(2+)
  Location: Cytoplasm
  Evidence for the pathway: by sequence model
